deoxynivalenol
Chlorocebus aethiops, Comparative Toxicogenomics Database, MeSH C007262

Effects on cell and tissue processes:
- deoxynivalenol affects negative regulation by host of viral genome replication, in Kidney, Cell Line (PMID 24394488)
- deoxynivalenol affects regulation of cell death, in Kidney, Cell Line (PMID 24394488)
